PLB1, Plb1p (Saccharomyces cerevisiae S288c)

Lipid-related gene in the LIPID MAPS Proteome Database (LMP007361). Gene ID 855020. UniProt P39105.

Synonyms: -
EC Number: 3.1.1.5
Catalytic Activity: 2-lysophosphatidylcholine + H(2)O = glycerophosphocholine + a carboxylate.
Function: Sequentially removes both fatty acyl groups from diacylglycerophospholipids and therefore has both phospholipase A and lysophospholipase activities. Substrate preference is phosphatidylserine > phosphatidylinositol >> phosphatidylcholine > phosphatidylethanolamine. {ECO:0000269 PubMed:10497163, ECO:0000269 PubMed:8051052}.
Similarity: Belongs to the lysophospholipase family
Similarity: Belongs to the lysophospholipase family. {ECO:0000305}.
Similarity: Contains 1 PLA2c domain. {ECO:0000255 PROSITE- ProRule:PRU00555}.
Subcellular Location: Cell membrane {ECO:0000305 PubMed:10383953, ECO:0000305 PubMed:10497163}; Lipid-anchor, GPI-anchor .
Subcellular Location: Cell membrane {ECO:0000305 PubMed:10383953, ECO:0000305 PubMed:10497163}; Lipid-anchor, GPI-anchor {ECO:0000305 PubMed:10383953, ECO:0000305 PubMed:10497163}.
KEGG pathways: Glycerophospholipid metabolism
BioCyc pathways: phospholipid remodeling (phosphatidylethanolamine); phospholipid remodeling (phosphatidylethanolamine, yeast)
GO function: lysophospholipase activity (IMP)
GO process: glycerophospholipid metabolic process (IMP); phosphatidylcholine acyl-chain remodeling (IMP); phospholipid catabolic process (IEA)
GO component: anchored component of membrane (IEA); periplasmic space (IDA); plasma membrane (IDA)
Domains: Acyl transferase/acyl hydrolase/lysophospholipase; Lysophospholipase, catalytic domain